Curated chemical-gene interactions, Comparative Toxicogenomics Database
Organism: Mus musculus

Effects on cell and tissue processes:
- [Formaldehyde affects regulation of lipid metabolic process] which results in increased abundance of the compound, in Lung (PMID 39992237)
- KIT gene mutant form inhibits the reaction [[Formaldehyde affects regulation of lipid metabolic process] which results in increased abundance of the compound], in Lung (PMID 39992237)

Compound: 11-hydroxydocosahexaenoic acid (MeSH C059527)
